Choline
Sus scrofa, Comparative Toxicogenomics Database, MeSH D002794

Interactions in context:
- [Betaine co-treated with Folic Acid co-treated with Choline co-treated with Vitamin B 12] promotes the reaction [bisphenol A results in decreased expression of CAT protein] (PMID 29129240)
- [Betaine co-treated with Folic Acid co-treated with Choline co-treated with Vitamin B 12] results in increased expression of CAT mRNA (PMID 29129240)
- [Betaine co-treated with Folic Acid co-treated with Choline co-treated with Vitamin B 12] results in increased expression of CAT protein (PMID 29129240)
- [Betaine co-treated with Choline co-treated with Vitamin B 12 co-treated with Folic Acid] results in increased expression of DNMT1 mRNA (PMID 28445388)
- [Betaine co-treated with Choline co-treated with Vitamin B 12 co-treated with Folic Acid] inhibits the reaction [bisphenol A results in decreased expression of DNMT3A mRNA] (PMID 28445388)
- [Betaine co-treated with Choline co-treated with Vitamin B 12 co-treated with Folic Acid] results in increased expression of DNMT3A mRNA (PMID 28445388)
- [Betaine co-treated with Folic Acid co-treated with Choline co-treated with Vitamin B 12] results in increased expression of GPX1 mRNA (PMID 29129240)
- [bisphenol A co-treated with [Betaine co-treated with Folic Acid co-treated with Choline co-treated with Vitamin B 12]] results in increased expression of GPX1 mRNA (PMID 29129240)
- [Betaine co-treated with Choline co-treated with Folic Acid co-treated with bisphenol A] results in increased methylation of GYS1 promoter (PMID 29065941)
- [Betaine co-treated with Choline co-treated with Folic Acid] results in decreased expression of GYS1 mRNA (PMID 29065941)
- [Betaine co-treated with Choline co-treated with Folic Acid] results in increased methylation of GYS1 promoter (PMID 29065941)
- [bisphenol A co-treated with Choline co-treated with Folic Acid co-treated with Betaine] results in decreased methylation of LDHA promoter (PMID 29065941)
- [Betaine co-treated with Choline co-treated with Vitamin B 12 co-treated with Folic Acid] results in increased expression of MTHFR mRNA (PMID 28445388)
- [Betaine co-treated with Choline co-treated with Vitamin B 12 co-treated with Folic Acid] results in increased expression of SI mRNA (PMID 28445388)
- [Betaine co-treated with Choline co-treated with Vitamin B 12 co-treated with Folic Acid] inhibits the reaction [bisphenol A results in decreased expression of SLC15A1 mRNA] (PMID 28445388)
- [Betaine co-treated with Choline co-treated with Vitamin B 12 co-treated with Folic Acid] inhibits the reaction [bisphenol A results in decreased methylation of SLC15A1 promoter] (PMID 28445388)
- [Betaine co-treated with Choline co-treated with Vitamin B 12 co-treated with Folic Acid] results in increased expression of SLC15A1 mRNA (PMID 28445388)
- [Betaine co-treated with Choline co-treated with Vitamin B 12 co-treated with Folic Acid co-treated with bisphenol A] results in increased expression of SLC5A1 mRNA (PMID 28445388)
- [Betaine co-treated with Choline co-treated with Vitamin B 12 co-treated with Folic Acid] results in increased expression of SLC5A1 mRNA (PMID 28445388)
- [Betaine co-treated with Folic Acid co-treated with Choline co-treated with Vitamin B 12] results in increased expression of SOD1 mRNA (PMID 29129240)

Effects on cell and tissue processes:
- [Betaine co-treated with Folic Acid co-treated with Choline co-treated with Vitamin B 12] results in increased cell redox homeostasis, in Liver (PMID 29129240)
- [[Betaine co-treated with Folic Acid co-treated with Choline co-treated with Vitamin B 12] results in increased cell redox homeostasis] which results in increased abundance of Antioxidants, in Liver (PMID 29129240)
- [bisphenol A co-treated with [Betaine co-treated with Folic Acid co-treated with Choline co-treated with Vitamin B 12]] results in increased cell redox homeostasis, in Fetal Blood (PMID 29129240)
- [[bisphenol A co-treated with [Betaine co-treated with Folic Acid co-treated with Choline co-treated with Vitamin B 12]] results in increased cell redox homeostasis] which results in increased abundance of Antioxidants, in Fetal Blood (PMID 29129240)
- [deoxynivalenol affects ethanolamine metabolic process] which affects the abundance of Choline, in Jejunum, Enterocytes, Cell Line (PMID 37257635)
- [bisphenol A co-treated with [Betaine co-treated with Folic Acid co-treated with Choline co-treated with Vitamin B 12]] results in increased glutathione metabolic process, in Chorioallantoic Membrane (PMID 29129240)
- [[bisphenol A co-treated with [Betaine co-treated with Folic Acid co-treated with Choline co-treated with Vitamin B 12]] results in increased glutathione metabolic process] which results in increased abundance of Glutathione Disulfide, in Chorioallantoic Membrane (PMID 29129240)
- [Betaine co-treated with Choline co-treated with Folic Acid] results in decreased glycogen biosynthetic process, in Superficial Back Muscles (PMID 29065941)
- [Betaine co-treated with Folic Acid co-treated with Choline co-treated with Vitamin B 12] affects homocysteine metabolic process, in Blood (PMID 29129240)
- [[Betaine co-treated with Folic Acid co-treated with Choline co-treated with Vitamin B 12] affects homocysteine metabolic process] which results in decreased abundance of Homocysteine, in Blood (PMID 29129240)
- [Betaine co-treated with Choline co-treated with Vitamin B 12 co-treated with Folic Acid] inhibits the reaction [bisphenol A affects intestinal epithelial cell development], in Intestines, Jejunum (PMID 28445388)
- [Betaine co-treated with Choline co-treated with Folic Acid] inhibits the reaction [bisphenol A results in increased lactate biosynthetic process], in Superficial Back Muscles (PMID 29065941)
- [Betaine co-treated with Folic Acid co-treated with Choline co-treated with Vitamin B 12] inhibits the reaction [bisphenol A results in increased lipid oxidation], in Blood (PMID 29129240)
- [Betaine co-treated with Folic Acid co-treated with Choline co-treated with Vitamin B 12] inhibits the reaction [bisphenol A results in increased lipid oxidation], in Liver (PMID 29129240)
- [Betaine co-treated with Folic Acid co-treated with Choline co-treated with Vitamin B 12] inhibits the reaction [[bisphenol A results in increased lipid oxidation] which results in increased abundance of Malondialdehyde], in Blood (PMID 29129240)
- [Betaine co-treated with Folic Acid co-treated with Choline co-treated with Vitamin B 12] inhibits the reaction [[bisphenol A results in increased lipid oxidation] which results in increased abundance of Malondialdehyde], in Liver (PMID 29129240)
- [Betaine co-treated with Folic Acid co-treated with Choline co-treated with Vitamin B 12] inhibits the reaction [bisphenol A results in increased negative regulation of superoxide dismutase activity], in Fetal Blood (PMID 29129240)
- [Betaine co-treated with Folic Acid co-treated with Choline co-treated with Vitamin B 12] results in increased positive regulation of glutathione peroxidase activity, in Blood (PMID 29129240)
- [Betaine co-treated with Folic Acid co-treated with Choline co-treated with Vitamin B 12] results in increased positive regulation of glutathione peroxidase activity, in Liver (PMID 29129240)
- [Betaine co-treated with Folic Acid co-treated with Choline co-treated with Vitamin B 12] results in increased positive regulation of glutathione peroxidase activity, in Chorioallantoic Membrane (PMID 29129240)
- bisphenol A inhibits the reaction [[Betaine co-treated with Folic Acid co-treated with Choline co-treated with Vitamin B 12] results in increased positive regulation of glutathione peroxidase activity], in Blood (PMID 29129240)
- [Betaine co-treated with Folic Acid co-treated with Choline co-treated with Vitamin B 12] results in increased positive regulation of nitric-oxide synthase activity, in Chorioallantoic Membrane (PMID 29129240)
- [bisphenol A co-treated with [Betaine co-treated with Folic Acid co-treated with Choline co-treated with Vitamin B 12]] results in increased positive regulation of organ growth, in Placenta (PMID 29129240)
- [Betaine co-treated with Folic Acid co-treated with Choline co-treated with Vitamin B 12] results in increased positive regulation of superoxide dismutase activity, in Blood (PMID 29129240)
- [Betaine co-treated with Choline co-treated with Vitamin B 12 co-treated with Folic Acid] inhibits the reaction [bisphenol A results in decreased sucrose alpha-glucosidase activity], in Intestines, Jejunum (PMID 28445388)
